Organism: Mus musculus
Source: miRTarBase
Content: experimentally tested microRNA to target interactions; genes are those of the organism named

Weak evidence from HITS-CLIP, PMID 23142080 (2):
Kcnj10, Nrp

Weak evidence from HITS-CLIP, PMID 23597149 (2):
Mup7, Mup13

Weak evidence from HITS-CLIP, PMID 25083871 (3):
Cpeb1, Ilf3, Tet2

microRNA: mmu-miR-679-3p
